The pupylation/depupylation cycle in mycobacteria
The pupylation pathway and its role in mycobacteria. Jonas Barandun, et al. BMC Biol. 2012;10:95-95. PMC3511204, F3

The pupylation/depupylation cycle in mycobacteria. Dop (green) renders PupQ ligation-competent by deamidating the carboxy-terminal glutamine to glutamate. The Pup ligase PafA (blue) then performs the isopeptide-bond formation between the γ-carboxylate of Pup's carboxy-terminal glutamate and the ε-amino group of a substrate (grey). Dop also carries out the specific cleavage of the isopeptide-bond in a pupylated substrate, depupylating the tagged substrate protein. Pup (red) has been placed in the proposed Pup-binding groove of Dop or PafA with its carboxy-terminal residue pointing into the active site.
